hyaluronan degradation

Organisms with evidence: Streptococcus pneumoniae, Streptococcus agalactiae
Source: MetaCyc
The source copy stores no step order; order and directions below are inferred from shared metabolites.

Identifier: PWY-7645
Pathway class: Glycosaminoglycan Degradation
Expected taxonomic range: Bacteria

Reaction steps:
1. hyaluronan => 3-(4-deoxy-β-D-gluc-4-enuronosyl)-N-acetyl-D-glucosamine (EC 4.2.2.1; HYALURONATE-LYASE-RXN)
   enzyme: hyaluronate lyase [Streptococcus pneumoniae], encoded by spnHL (SP_0314)
2. 3-(4-deoxy-β-D-gluc-4-enuronosyl)-N-acetyl-D-glucosamine + H2O => 4-deoxy-L-threo-hex-4-enopyranuronate + N-acetyl-D-glucosamine (EC 3.2.1.179, 3.2.1.180; RXN-16485)
   enzyme: unsaturated hyaluronan disaccharide hydrolase [Streptococcus agalactiae], encoded by ugl (gbs1889)

Genes (2): spnHL, ugl
